hsa-miR-5703
Homo sapiens, miRTarBase

Content: experimentally tested microRNA to target interactions; genes are those of the organism named

Repressed targets with strong evidence (1):
- SRC (SRC proto-oncogene, non-receptor tyrosine kinase): Luciferase reporter assay, Western blotting, qRT-PCR, Immunohistochemistry (IHC), Immunofluorescence (site GUCUUCUCCC); PMID 34976193

Weak evidence from HITS-CLIP, PMID 19536157 (6):
- DPY19L4 (dpy-19 like 4)
- HLA-DRB5 (major histocompatibility complex, class II, DR beta 5)
- KIAA1958 (KIAA1958)
- PGM2L1 (phosphoglucomutase 2 like 1)
- PRKCH (protein kinase C eta)
- SIPA1L1 (signal induced proliferation associated 1 like 1)

Weak evidence from HITS-CLIP, PMID 23313552 (6):
CAPZA1, EMP2, HS2ST1, MICOS10, SCARF1, SLC10A6

Weak evidence from HITS-CLIP, PMID 23824327 (6):
- PTCD2 (pentatricopeptide repeat domain 2)
- ABCC6 (ATP binding cassette subfamily C member 6)
- SLF1 (SMC5/6 complex localization factor 1)
- POU3F1 (POU class 3 homeobox 1)
- BACH2 (BACH transcriptional regulator 2)
- SNRPD1 (small nuclear ribonucleoprotein D1 polypeptide)

Weak evidence from HITS-CLIP, PMID 27418678 (3):
ZNF774, NSL1, MAP2

Weak evidence from PAR-CLIP, PMID 20371350 (24):
- FMNL3 (formin like 3)
- SERTAD2 (SERTA domain containing 2)
- ASTN2 (astrotactin 2)
- IGFBP5 (insulin like growth factor binding protein 5)
- SAMD14 (sterile alpha motif domain containing 14)
- LRRC3C (leucine rich repeat containing 3C)
- CRMP1 (collapsin response mediator protein 1)
- LRRC58 (leucine rich repeat containing 58)
- GPR173 (G protein-coupled receptor 173)
- TNFRSF21 (TNF receptor superfamily member 21)
- CMTM4 (CKLF like MARVEL transmembrane domain containing 4)
- EN2 (engrailed homeobox 2)
- LCE1B (late cornified envelope 1B)
- TAF7 (TATA-box binding protein associated factor 7)
- SCOC (short coiled-coil protein)
- SET (SET nuclear proto-oncogene)
- RAC3 (Rac family small GTPase 3)
- NIBAN2 (niban apoptosis regulator 2)
- DCAF7 (DDB1 and CUL4 associated factor 7)
- KPNA6 (karyopherin subunit alpha 6)
- BLTP3A (bridge-like lipid transfer protein family member 3A)
- NCAPH (non-SMC condensin I complex subunit H)
- SULT1B1 (sulfotransferase family 1B member 1)
- SOX4 (SRY-box transcription factor 4)

Weak evidence from PAR-CLIP, PMID 21572407 (9):
ORC4, RBM38, UBXN2A, HNRNPU, NKIRAS2, OTUD7B, HOXA3, MAF, LURAP1L

Weak evidence from PAR-CLIP, PMID 22012620 (6):
GFPT2 MTARC1 MTMR1 SIAH3 TRIM56 ZMYM1

Weak evidence from PAR-CLIP, PMID 22100165 (12):
CCDC80, ELP6, FBXW11, GOLGA8H, GOLGA8J, GOLGA8M, HAL, KLF7, PLXNA2, SMYD2, TNFAIP1, ZNF84

Weak evidence from PAR-CLIP, PMID 22291592 (1):
ELOVL6

Weak evidence from PAR-CLIP, PMID 23446348 (11):
CDC14B, CCNT1, TMEM167A, TBC1D13, PIM1, HMGN2, MAP7D1, REST, MECP2, SHISA9, ZNF12

Weak evidence from PAR-CLIP, PMID 23592263 (74):
AHCYL2, ALKBH5, CABLES1, CANX, CCL16, CCND2, CDC42SE1, CDKN1A, CES2, CHAC1, COL5A1, DAZAP2, DNAJC10, FSTL4, FXR2, GATA6, GIGYF1, GMFB, GPIHBP1, GPR137C, HRK, IDH3A, KCND1, KDM5C, LINC02691,
LRIG2, LRRC20, M6PR, MAPK13, MBD4, MTHFSD, MYL12A, NAT9, NID1, NUFIP2, NXN, PDE4DIP, PIM2, POTED, PSMD11, PTGR3, PTPN14, RAB2B, RASL10B, REXO2, RPRM, SACK1H, SAMD10, SEMA3F, SLC25A36,
SLC4A2, SLC7A5, SND1, SNORC, SOD2, SPATA6, SPOPL, SUMO1, SYT7, TAF12, TBL1XR1, TJP3, TMEM63A, TNPO2, TP53, TPM2, TRAF6, TRIB3, TRMT9B, UBE2G1, USP36, YARS1, ZFP91, ZNF34

Weak evidence from PAR-CLIP, PMID 24398324 (1):
SLC2A1

Weak evidence from PAR-CLIP, PMID 26701625 (29):
- ALDH9A1 (aldehyde dehydrogenase 9 family member A1)
- YWHAZ (tyrosine 3-monooxygenase/tryptophan 5-monooxygenase activation protein zeta)
- SPRYD3 (SPRY domain containing 3)
- ANKRD52 (ankyrin repeat domain 52)
- LIMK1 (LIM domain kinase 1)
- IFNLR1 (interferon lambda receptor 1)
- PTPA (protein phosphatase 2 phosphatase activator)
- SFN (stratifin)
- FOXO6 (forkhead box O6)
- GATA2 (GATA binding protein 2)
- NAB2 (NGFI-A binding protein 2)
- KCNH2 (potassium voltage-gated channel subfamily H member 2)
- SBNO1 (strawberry notch homolog 1)
- HSP90B1 (heat shock protein 90 beta family member 1)
- KCNK5 (potassium two pore domain channel subfamily K member 5)
- PALD1 (phosphatase domain containing paladin 1)
- PHC2 (polyhomeotic homolog 2)
- PABPN1 (poly(A) binding protein nuclear 1)
- TOR4A (torsin family 4 member A)
- SENP2 (SUMO specific peptidase 2)
- NFIC (nuclear factor I C)
- CEBPB (CCAAT enhancer binding protein beta)
- RBM23 (RNA binding motif protein 23)
- BCL9L (BCL9 like)
- SPRY4 (sprouty RTK signaling antagonist 4)
- APLP2 (amyloid beta precursor like protein 2)
- ING4 (inhibitor of growth family member 4)
- NLGN2 (neuroligin 2)
- SETDB1 (SET domain bifurcated histone lysine methyltransferase 1)

Weak evidence from PAR-CLIP, PMID 27292025 (16):
AGAP9, AIG1, CLSTN2, DUSP9, EIF5AL1, FUS, GRK4, KDELR1, LZIC, MNT, NF2, NUDCD2, OCLN, P2RY10, WNT8B, ZFAND5
